EC 1.5.1.18: ephedrine dehydrogenase (BRENDA)
Class: Oxidoreductases > Acting on the CH-NH group of donors > With NAD+ or NADP+ as acceptor
Synonyms: EDH
KEGG pathways: Biosynthesis of secondary metabolites

Protein in Arthrobacter sp. TS-15: A0A545BBR2 (DSM 32400, isolated from soil) [Shanati 2019, Shanati 2020]
Natural substrates and products in Arthrobacter sp. TS-15: (R,R)-(-)-pseudoephedrine + NAD+ <=> (R)-2-methylimino-1-phenylpropan-1-ol + NADH + H+ [Shanati 2019]; (R,S)-(-)-ephedrine + NAD+ <=> (R)-2-methylimino-1-phenylpropan-1-ol + NADH + H+ [Shanati 2019]; (-)-ephedrine + NAD+ -> (R)-2-methylimino-1-phenylpropan-1-ol + NADH + H+ [Shanati 2020]; (R,R)-(-)-pseudoephedrine + NAD+ -> (R)-2-methylimino-1-phenylpropan-1-ol + NADH + H+ [Shanati 2020]; 1-phenylpropan-1,2-dione + NAD+ -> phenylacetylcarbinol + NADH + H+ [Shanati 2020]; 1-phenylpropan-1,2-dione + NAD+ -> phenylacetylcarbinol + NADH + H+ (EDH overcomes the stability of the conjugated molecule PPD by reducing it to alpha-hydroxyketone (R)- and (S)-PAC, respectively. Phenylacetylcarbinol (PAC) cannot be oxidized by these dehydrogenases and possibly undergoes a cleavage reaction to yield benzaldehyde and acetaldehyde) [Shanati 2020]; ephedrine dehydrogenase (EDH) exhibits strict selectivity for the oxidation of the diastereomers (R,S)-(-)-ephedrine and (R,R)-(-)-pseudoephedrine. Conversion of all ephedrine isomers required the addition of NAD+ as an oxidant. Without a surplus oxidant or in the presence of NADP+, cell lysates do not significantly convert ephedrine [Shanati 2020]
Substrates and products in Arthrobacter sp. TS-15: 1,2-indandione + NADH + H+ <=> ? [Shanati 2019]; 1,2-naphthoquinone + NADH + H+ <=> ? [Shanati 2019]; 1-phenyl-1,3-butanedione + NADH + H+ <=> ? [Shanati 2019]; 1-phenylpropan-1,2-dione + NADH + H+ <=> (R)-phenylacetylcarbinol + NAD+ (high activity) [Shanati 2019]; 2,2'-dichlorobenzil + NADH + H+ <=> ? [Shanati 2019]; 2,2'-furil + NADH + H+ <=> ? [Shanati 2019]; 2,2'-thenil + NADH + H+ <=> ? [Shanati 2019]; 2-aminoacetophenone + NADH + H+ <=> ? [Shanati 2019]; 2-bromoacetophenone + NADH + H+ <=> ? (low activity) [Shanati 2019]; 4,4'-difluorobenzil + NADH + H+ <=> ? [Shanati 2019]; benzil + NADH + H+ <=> ? [Shanati 2019]; ethyl 2-chlorobenzoylacetate + NADH + H+ <=> ? [Shanati 2019]; ethyl 2-chlorobenzyolacetate + NADH + H+ <=> ? (low activity) [Shanati 2019]; methylbenzoyl formate + NADH + H+ <=> ? [Shanati 2019]; enzyme EDH is specific for the enantioselective oxidation of (-)-(R) N-(pseudo)ephedrine. Prelog-specific EDH catalyzes the regio- and enantiospecific reduction of 1-phenyl-1,2-propanedione to (R)-phenylacetylcarbinol with full conversion and enantiomeric excess of over 99%. In addition, the enzyme performs the reduction of a wide range of aryl-aliphatic carbonyl compounds, including ketoamines, ketoesters, and haloketones, to the corresponding enantiopure alcohols. The enzyme performs the reduction of aromatic ketones with a strict regioselectivity for the first carbonyl function on the alpha-position close to the aromatic ring. Substrate specificity and stereochemistry, overview. No activity with acetophenone, poor activity with 4,4-dimethylbenzil, 2-thenoylacetonitrile, 4-(chlorophenyl)-2-pyridinylmethanone, phenyl-2-pyridinylmethanone, 2-chloroacetophenone, 3-chloropropiophenone, 1-phenyl-1-propanone, 4-chlorobenzil, 2-chloro-1-phenyl-1-propanone, 2-bromo-1-(3-chlorophenyl)-1-propanone, and isatin [Shanati 2019]; phenylglyoxal + NADH + H+ <=> ? [Shanati 2019]; (R,S)-(-)-ephedrine + NAD+ -> (R)-2-methylimino-1-phenylpropan-1-ol + NADH + H+ [Shanati 2020]; enzyme EDH exhibits a strict enantioselectivity for the oxidation of (R,S)-(-)-ephedrine and (R,R)-(-)-pseudoephedrine [Shanati 2020]
Cofactors in Arthrobacter sp. TS-15: NAD+ [Shanati 2019]; NADH [Shanati 2019]; no activity with NADP+ [Shanati 2020]; NAD+ (the enzyme is strictly NAD+-dependent) [Shanati 2020]
Inhibitors (-) in Arthrobacter sp. TS-15: 1-Phenyl-1,3-butanedione (substrate inhibition) [Shanati 2019]; 2-aminoacetophenone (substrate inhibition) [Shanati 2019]; 2-chloro-1-phenyl-1-propanone (substrate inhibition) [Shanati 2019]; ethyl 2-chlorobenzoylacetate (substrate inhibition) [Shanati 2019]; methylbenzoyl formate (substrate inhibition) [Shanati 2019]; (R,R)-(-)-pseudoephedrine (substrate inhibition) [Shanati 2020]; (R,S)-(-)-ephedrine (substrate inhibition) [Shanati 2020]
Ki in Arthrobacter sp. TS-15: 0.1 mM for 2-chloro-1-phenyl-1-propanone (pH 7.5, 25°C) [Shanati 2019]; 0.16 mM for ethyl 2-chlorobenzoylacetate (pH 7.5, 25°C) [Shanati 2019]; 0.26 mM for 1-Phenyl-1,3-butanedione (pH 7.5, 25°C) [Shanati 2019]; 1.46 mM for methylbenzoyl formate (pH 7.5, 25°C) [Shanati 2019]; 1.53 mM for 2-aminoacetophenone (pH 7.5, 25°C) [Shanati 2019]; 1.78 mM for (R,R)-(-)-pseudoephedrine (pH 7.8, 25°C) [Shanati 2020]; 4.61 mM for (R,S)-(-)-ephedrine (pH 7.8, 25°C) [Shanati 2020]
KM in Arthrobacter sp. TS-15: 0.06 mM for ethyl 2-chlorobenzoylacetate (pH 7.5, 25°C) [Shanati 2019]; 0.06 mM for 1-phenylpropan-1,2-dione (pH 7.5, 25°C) [Shanati 2019]; 0.1 mM for 1,2-naphthoquinone (pH 7.5, 25°C) [Shanati 2019]; 0.19 mM for methylbenzoyl formate (pH 7.5, 25°C) [Shanati 2019]; 0.2 mM for 1-Phenyl-1,3-butanedione (pH 7.5, 25°C) [Shanati 2019]; 0.6 mM for 2-aminoacetophenone (pH 7.5, 25°C) [Shanati 2019]; 2.29 mM for 1,2-indandione (pH 7.5, 25°C) [Shanati 2019]; 5.67 mM for Phenylglyoxal (pH 7.5, 25°C) [Shanati 2019]; 0.036 mM for (R,S)-(-)-ephedrine (pH 7.8, 25°C) [Shanati 2020]; 0.094 mM for (R,R)-(-)-pseudoephedrine (pH 7.8, 25°C) [Shanati 2020]
kcat in Arthrobacter sp. TS-15: 7.94 s-1 for 1,2-naphthoquinone (pH 7.5, 25°C) [Shanati 2019]; 9.49 s-1 for Phenylglyoxal (pH 7.5, 25°C) [Shanati 2019]; 15.37 s-1 for 1-Phenyl-1,3-butanedione (pH 7.5, 25°C) [Shanati 2019]; 27.13 s-1 for 2-aminoacetophenone (pH 7.5, 25°C) [Shanati 2019]; 30.43 s-1 for 1-phenylpropan-1,2-dione (pH 7.5, 25°C) [Shanati 2019]; 31.11 s-1 for 1,2-indandione (pH 7.5, 25°C) [Shanati 2019]; 37.38 s-1 for ethyl 2-chlorobenzoylacetate (pH 7.5, 25°C) [Shanati 2019]; 40.05 s-1 for methylbenzoyl formate (pH 7.5, 25°C) [Shanati 2019]; 2.06 s-1 for (R,R)-(-)-pseudoephedrine (pH 7.8, 25°C) [Shanati 2020]; 2.62 s-1 for (R,S)-(-)-ephedrine (pH 7.8, 25°C) [Shanati 2020]
kcat/KM in Arthrobacter sp. TS-15: 21.92 mM-1 s-1 for (R,R)-(-)-pseudoephedrine (pH 7.8, 25°C) [Shanati 2020]; 72.78 mM-1 s-1 for (R,S)-(-)-ephedrine (pH 7.8, 25°C) [Shanati 2020]
Specific activity in Arthrobacter sp. TS-15: 64.02 µmol/min/mg (1-phenylpropan-1,2-dione, pH 10.0, 25°C) [Shanati 2019]; 4.7 µmol/min/mg (purified native enzyme, substrate (-)-ephedrine, pH 7.8, 25°C) [Shanati 2020]
Function in Arthrobacter sp. TS-15: evolution (ephedrine dehydrogenase (EDH) from Arthrobacter sp. TS-15 is an NADH-dependent member of the oxidoreductase superfamily of short-chain dehydrogenases/reductases (SDRs)) [Shanati 2019]; evolution (the enzyme belongs to the superfamily of short-chain dehydrogenases) [Shanati 2020]; metabolism (the enzyme is involved in the ephedrine metabolism, overview) [Shanati 2020]; physiological function (Arthrobacter sp. TS-15 is capable of metabolizing all isomers of ephedrine as a sole source of carbon and energy. Enantioselective oxidation of (-)-(R,N)-(pseudo)ephedrine and (+)-(S,N)-(pseudo)ephedrine catalyzed by PseDH and EDH, respectively, overview) [Shanati 2020]
Source tissue in Arthrobacter sp. TS-15: the Gram-positive soil bacterium Arthrobacter sp. strain TS-15 (DSM 32400) is capable of metabolizing all isomers of ephedrine as a sole source of carbon and energy. No growth on ephedrine as the sole source of nitrogen occurs because Arthrobacter sp. TS-15 cannot metabolize the nitrogen in ephedrine [Shanati 2020]
pH optimum in Arthrobacter sp. TS-15: 6 (reduction activity) [Shanati 2019]; 10 (oxidation activity) [Shanati 2019]; 7.8 (assay at) [Shanati 2020]
Temperature optimum in Arthrobacter sp. TS-15: 70 °C (reduction of 1-phenyl-1,2-propanedione) [Shanati 2019]; 25 °C (assay at) [Shanati 2020]
Temperature range in Arthrobacter sp. TS-15: 25-75 °C (activity range, profile overview) [Shanati 2019]
pH stability in Arthrobacter sp. TS-15: 7.5-8.5 (half-life is about 38 h at pH 8.0, and about 10 h at pH 7.0 and pH 9.0, profile overview) [Shanati 2019]
Thermal stability in Arthrobacter sp. TS-15: 15-25 °C (EDH has a half-life of 36-38 h) [Shanati 2019]; 40 °C (EDH has a half-life of 76 h) [Shanati 2019]; 50 °C (EDH has a half-life of about 5 h) [Shanati 2019]
Cloning in Arthrobacter sp. TS-15: recombinant expression of His-tagged enzyme in Escherichia coli strain T7 SHuffle(DE3) [Shanati 2020]
Purification in Arthrobacter sp. TS-15: recombinant His-tagged enzyme from Escherichia coli strain T7 SHuffle(DE3) by nickel affinity chromatography [Shanati 2020]
Application in Arthrobacter sp. TS-15: synthesis (the wide substrate spectrum of the dehydrogenase, combined with its regio- and enantioselectivity, suggests a high potential for the industrial production of valuable chiral compounds) [Shanati 2019]; both (R,S)-(-)-ephedrine and (S,S)-(+)-pseudoephedrine are constituents of various over-the-counter (OTC) drugs and are also used as decongestants and stimulants. Arthrobacter sp. TS-15 and its isolated ephedrine-oxidizing enzymes have potential for use in decontamination and synthetic applications [Shanati 2020]
Names used in Arthrobacter sp. TS-15: EDH [Shanati 2019, Shanati 2020]

Protein in Arthrobacter globiformis: studied in [Klamann 1980]
Natural substrates and products in Arthrobacter globiformis: (-)-ephedrine + NAD+ -> (R)-2-methylimino-1-phenylpropan-1-ol + NADH (first step in the catabolism of (-)-ephedrine) [Klamann 1980]; (-)-ephedrine + NAD+ -> (R)-2-methylimino-1-phenylpropan-1-ol + NADH (plays role in the metabolism of quite a number of different aromatic and aliphatic amino alcohols) [Klamann 1980]
Substrates and products in Arthrobacter globiformis: (+)-norephedrine + NAD+ -> 2-imino-1-hydroxy-1-phenylpropane + NADH (higher rate than (-)-ephedrine) [Klamann 1980]; (+)-norephedrine + NAD+ -> 2-imino-1-hydroxy-1-phenylpropane + NADH (norephedrine is identical with threo-2-amino-1-hydroxy-1-phenylpropane) [Klamann 1980]; (+)-pseudoephedrine + NAD+ -> 2-methylimino-1-phenylpropan-1-ol + NADH (higher rate than (-)-ephedrine) [Klamann 1980]; (+)-pseudoephedrine + NAD+ -> 2-methylimino-1-phenylpropan-1-ol + NADH (pseudoephedrine is identical with DL-threo-2-(methylamino)-1-phenylpropan-1-ol) [Klamann 1980]; (-)-ephedrine + NAD+ -> (R)-2-methylimino-1-phenylpropan-1-ol + NADH ((-)-ephedrine is identical with 2-methylamino-1-phenyl-1-propanal; product: phenylacetylcarbinol is identical with 1-hydroxy-1-phenylpropan-2-one) [Klamann 1980]; (-)-ephedrine + NAD+ -> (R)-2-methylimino-1-phenylpropan-1-ol + NADH ((-)-ephedrine is identical with 2-methylamino-1-phenyl-1-propanal; product: three products: NADH, methylamine and phenylacetylcarbinol or its tautomeric form methylbenzoylcarbinol, ratio of NADH to methylamine is 1:1.1, enzyme attacks (-)-ephedrine at CH-NHCH3, yielding 2-methylimino-1-phenylpropanol, which is immediately hydrolyzed forming methylamine and phenylacetylcarbinol) [Klamann 1980]; (-)-sympatol + NAD+ -> 4-[(1R,2E)-1-hydroxy-2-(methylimino)ethyl]phenol + NADH (higher rate than (-)-ephedrine) [Klamann 1980]; (-)-sympatol + NAD+ -> 4-[(1R,2E)-1-hydroxy-2-(methylimino)ethyl]phenol + NADH (sympatol is identical with p-hydroxy-alpha-[(methylamino)methyl]benzyl tartrate) [Klamann 1980]; wide range of ethanolamines as substrates, overview [Klamann 1980]; suprifene + NAD+ -> p-hydroxy-alpha-[(1-methylimino)ethyl]benzyl alcohol + NADH (higher rate than (-)-ephedrine) [Klamann 1980]; suprifene + NAD+ -> p-hydroxy-alpha-[(1-methylimino)ethyl]benzyl alcohol + NADH (suprifene is identical with p-hydroxyephedrine) [Klamann 1980]
Cofactors in Arthrobacter globiformis: NAD+ (required for enzyme activity, NAD+ can not be replaced by NADP+, FAD or FMN) [Klamann 1980]
Inhibitors (-) in Arthrobacter globiformis: (-)-ephedrine (substrate inhibition at higher concentrations) [Klamann 1980]; EDTA causes no remarkable loss of activity [Klamann 1980]
KM in Arthrobacter globiformis: 0.02 mM for (-)-ephedrine [Klamann 1980]; 0.11 mM for NAD+ [Klamann 1980]
Specific activity in Arthrobacter globiformis: 0.61 µmol/min/mg [Klamann 1980]
pH optimum in Arthrobacter globiformis: 10-11.5 (in 0.1 M glycine/NaOH buffer) [Klamann 1980]
pH range in Arthrobacter globiformis: 9.5-12.2 (pH 9.5: 60% of maximum activity, pH 12.2: 60% of maximum activity) [Klamann 1980]
Temperature optimum in Arthrobacter globiformis: 25 °C (assay at) [Klamann 1980]
pH stability in Arthrobacter globiformis: 6.8 (24 h, 68% loss of activity) [Klamann 1980]; 7.2 (24 h, 53% loss of activity) [Klamann 1980]; 7.5-8.5 (at 4°C maximum stability, after 24 h 20% loss of activity) [Klamann 1980]; 10 (24 h, 67% loss of activity) [Klamann 1980]
Thermal stability in Arthrobacter globiformis: 54 °C (2 min, complete loss of activity) [Klamann 1980]
Stability in Arthrobacter globiformis: enzyme is sensitive to inactivation by dilution [Klamann 1980]
Storage in Arthrobacter globiformis: -20°C, crude extract, 6 months, no appreciable loss of activity [Klamann 1980]
Purification in Arthrobacter globiformis: ammonium sulfate precipitation, 9.1fold enrichment [Klamann 1980]

References:
[Klamann 1980] Klamann, E.; Lingens, F. Degradation of (-)-ephedrine by Pseudomonas putida detection of (-)-ephedrine:NAD+-oxidoreductase from Arthrobacter globiformis (1980), Z. Naturforsch. C, 35, 80-87.
[Shanati 2019] Shanati, T.; Lockie, C.; Beloti, L.; Grogan, G.; Ansorge-Schumacher, M.B. Two enantiocomplementary ephedrine dehydrogenases from Arthrobacter sp. TS-15 with broad substrate specificity (2019), ACS Catal., 9, 6202-6211 .
[Shanati 2020] Shanati, T.; Ansorge-Schumacher, M.B. Biodegradation of ephedrine isomers by Arthrobacter sp. strain TS-15 discovery of novel ephedrine and pseudoephedrine dehydrogenases (2020), Appl. Environ. Microbiol., 86, e02487-19 .